ATF5: pathway-derived functional interactions
Reactome functional interaction network. Organism: Homo sapiens.

- ATF5 acts on [expression control] DISC1.
- ATF5 is functionally linked, without direction, to [same complex, shared input] HSF1, PTP4A1.